Organism: Homo sapiens
Source: HumanCyc 17.1

Steps:
1. L-citrulline + L-aspartate + ATP <=> diphosphate + H+ + AMP + L-arginino-succinate (EC 6.3.4.5)
   enzyme: Argininosuccinate synthase, encoded by ASS1; located in cytoplasm
   enzyme: argininosuccinate synthase, gene not recorded
   enzyme: argininosuccinate synthase, encoded by ASS1; activated by Mg2+ (allosteric); evidence: experimental, PMID 518841, 6766737. Note: Argininosuccinate synthase (ASS) catalyzes the condensation of citrulline and aspartate to form argininosuccinate, the immediate prucursor of arginine, at the expense of an ATP molecule. Initially discovered in the liver as the limiting step of the urea cycle, it is now known to exist in almost all organisms. In microorganims it is primarily used in the synthesis of arginine [PMID 16082501]. ASS's tissue distribution in mammals is almost ubiquitous, and it is believed to have different roles in different tissues: in the liver its primary role is to dispose of ammonia via the urea cycle. In peripheral tissues it serves to synthesize arginine from citrulline [PMID 518841], where it is used for the production of nitric oxide (NO) [PMID 12709047]. The enzyme is regulated at the transcription level, and regulation mechanisms very greatly in different tissues [PMID 16082501]. In the liver, where it is highly expressed, it is mostly regulated by hormones and nutrients. In contrast, in NO-producing cells it is expressed at low levels, and is controled by proinflammatory signals [PMID 12709047]. A defficiency in ASS causes the disease citrullinemia type 1, an autosomal recessive disease characterized by severe vomiting spells and mental retardation [PMID 8792870].
   follows step 3
2. L-arginino-succinate <=> L-arginine + fumarate (EC 4.3.2.1)
   enzyme: argininosuccinate lyase, gene not recorded
   enzyme: argininosuccinate lyase, encoded by ASL; located in cytoplasm
   enzyme: argininosuccinate lyase, encoded by ASL; evidence: experimental, PMID 6784763. Note: Argininosuccinate lyase (ASL) activity is found many human tissues [PMID 4355767]. The enzyme is particularly abundant in the liver of ureotelic animals (animals that excrete urate as the chief end-product of nitrogen metabolism), where it is an important member of the urea cycle, functioning in the net production of urea for excretion of excess nitrogen. In other tissues, the primary role of the enzyme is the biosynthesis of arginine from ornithine or citrulline. In humans, natural mutations in argininosuccinate lyase result in the clinical condition argininosuccinic aciduria [PMID 4368001], one of the most common inborn errors of the urea cycle. The disease is characterized by mental and physical retardation, liver enlargement, skin lesions, dry and brittle hair showing trichorrhexis nodosa microscopically and fluorescing red, convulsions, and episodic unconsciousness. Many mutations have been characterized, and some of the mutant proteins have been purified and crystalized [PMID 8196062]. In birds and reptiles, a gene encoding δ-crystalin, a lens structural protein, has striking sequence similarity to mammalian ASL. One of the two isoforms of the duck δ-crystalin, the δ2 polypeptide, indeed has ASL activity. It is believed that the ASL gene has been "recruited" for a refractive role in the duck lens, resulting in generation of ASL isoenzymes. This phonomenon is not rare, as most of the crystalins show similarity to other proteins, including metabolic enzymes [PMID 3368457, 8695641].
3. H+ + 3 NADPH + 2 L-arginine + 4 oxygen => 2 L-citrulline + 4 H2O + 3 NADP+ + 2 nitric oxide (EC 1.14.13.39)
   enzyme: Nitric oxide synthase, brain, encoded by NOS1
   enzyme: Nitric oxide synthase, inducible, encoded by NOS2; located in cytoplasm
   enzyme: nitric oxide synthase, encoded by NOS2; cofactors: FAD, FMN, protoheme IX, a thiol, tetrahydrobiopterin; inhibited by ADT (competitive); evidence: experimental, PMID 8910438, 7692964. Note: nitric oxide (NO) is the active moiety of the endothelium-derived relaxing factor. In the vasculature NO relaxes smooth muscle and inhibits platelet and leukocyte adhesion. Outside the vasculature, NO participates in the immunologic response to infection and serves as a neurotransmitter. Nitric oxide synthases (NOSs) are a family of enzymes responsible for the synthesis of nitric oxide from L-arginine and oxygen. The reaction forms citrulline as a by product, which is usually recycled back to arginine for the production of more NO. The three main human NOS enzyme isoforms are nNOS (for neuronal NOS), iNOS (for inducible NOS) and eNOS (for epithelial NOS). They are also known as types I, II and III. These enzymes are well studied, and possess differing cellular distribution and regulatory mechanisms. All of the isoforms have requirement for multiple factors, including 5,6,7,8-tetrahydrobiopterin [PMID 2584226, 2584186], FMN [PMID 1715579], FAD [PMID 1692211, 1715579], a thiol [PMID 1692211] and Ca2+ [PMID 1372827]. They all bind the calcium-binding protein a calmodulin [PMID 1372827, 1689048] and contain heme [PMID 7515853]. iNOS is an inducible enzyme, and is found in a multitude of different cells, including macrophages, hepatocytes, chondrocytes, and smooth muscle cells. Unlike the other two isoforms, it is not regulated by Ca2+, since it can bind calmodulin even at low Ca2+ concentrations. The enzyme produces large amounts of NO that has cytostatic effects on parasitic target cells by inhibiting iron-containing enzymes and causing DNA fragmentation. It is involved in the pathophysiology of autoimmune diseases and septic shock [PMID 7515853].
   enzyme: nitric-oxide synthase, encoded by NOS3; cofactors: FAD, FMN, protoheme IX, a thiol, Ca2+, tetrahydrobiopterin; inhibited by L-NG-methylarginine (competitive), N-nitro-L-arginine (competitive); evidence: experimental, PMID 7515611. Note: nitric oxide (NO) is the active moiety of the endothelium-derived relaxing factor. In the vasculature NO relaxes smooth muscle and inhibits platelet and leukocyte adhesion. Outside the vasculature, NO participates in the immunologic response to infection and serves as a neurotransmitter. Nitric oxide synthases (NOSs) are a family of enzymes responsible for the synthesis of nitric oxide from L-arginine and oxygen. The reaction forms citrulline as a by product, which is usually recycled back to arginine for the production of more NO. The three main human NOS enzyme isoforms are nNOS (for neuronal NOS), iNOS (for inducible NOS) and eNOS (for epithelial NOS). They are also known as types I, II and III. These enzymes are well studied, and possess differing cellular distribution and regulatory mechanisms. All of the isoforms have requirement for multiple factors, including 5,6,7,8-tetrahydrobiopterin [PMID 2584226, 2584186], FMN [PMID 1715579], FAD [PMID 1692211, 1715579], a thiol [PMID 1692211] and Ca2+ [PMID 1372827]. They all bind the calcium-binding protein a calmodulin [PMID 1372827, 1689048] and contain heme [PMID 7515853]. eNOS is found mostly in endothelial cells. It is constitutively expressed, but expression can be modulated. like nNOS, it is regulated by Ca2+ and calmodulin. The nitric acid produced by eNOS in the epithelial cells keeps blood vessels dilated, prevents the adhesion of platelets and white cells, and probably inhibits vascular smooth muscle proliferation [PMID 7515853].
   enzyme: Nitric oxide synthase, endothelial, encoded by NOS3; located in cytoplasm
   enzyme: nitric-oxide synthase, encoded by NOS1; cofactors: FAD, FMN, protoheme IX, a thiol, Ca2+, tetrahydrobiopterin; inhibited by N-nitro-L-arginine (competitive); evidence: experimental, PMID 8879752. Note: nitric oxide (NO) is the active moiety of the endothelium-derived relaxing factor. In the vasculature NO relaxes smooth muscle and inhibits platelet and leukocyte adhesion. Outside the vasculature, NO participates in the immunologic response to infection and serves as a neurotransmitter. Nitric oxide synthases (NOSs) are a family of enzymes responsible for the synthesis of nitric oxide from L-arginine and oxygen. The reaction forms citrulline as a by product, which is usually recycled back to arginine for the production of more NO. The three main human NOS enzyme isoforms are nNOS (for neuronal NOS), iNOS (for inducible NOS) and eNOS (for epithelial NOS). They are also known as types I, II and III. These enzymes are well studied, and possess differing cellular distribution and regulatory mechanisms. All of the isoforms have requirement for multiple factors, including 5,6,7,8-tetrahydrobiopterin [PMID 2584226, 2584186], FMN [PMID 1715579], FAD [PMID 1692211, 1715579], a thiol [PMID 1692211] and Ca2+ [PMID 1372827]. They all bind the calcium-binding protein a calmodulin [PMID 1372827, 1689048] and contain heme [PMID 7515853]. nNOS is constitutively expressed and is present in central and peripheral neuronal cells and some epithelial cells. It is regulated by the binding of calmodulin at elevated Ca2+ concentrations. Its functions include long-term regulation of synaptic transmission in the central nervous system, central regulation of blood pressure, smooth muscle relaxation, and vasodilation via peripheral nitrergic nerves [PMID 7515853].
   enzyme: nitric-oxide synthase IIB, gene not recorded

Genes (5): ASS1, ASL, NOS1, NOS2, NOS3

Pathway name: citrulline-nitric oxide cycle

Identifier: PWY-4983
Synonyms: nitric oxide biosynthesis II; citrulline-NO cycle
Pathway class: L-arginine Degradation; Nitric Oxide Biosynthesis; L-arginine Biosynthesis
Evidence: computational, experimental
References: PMID 7507106

Summary:
Nitric oxide (NO) plays an important role in cell signaling in the nervous system, and is implicated in synaptic plasticity. It also participates in the immunologic response to infection. In the vasculature NO relaxes smooth muscle and inhibits platelet and leukocyte adhesion. NO is synthesized from arginine by nitric oxide synthase (NOS), generating L-citrulline as a by-product. NO production is absolutely dependent on arginine availability. Arginine can be provided either by exogenous sources (via blood circulation) or by the citrulline-NO cycle. In this cycle, arginine is used by NOS forming NO and citrulline, and then regenerated from citrulline by the combined action of the enzymes argininosuccinate synthase and argininosuccinate lyase. The citrulline-NO cycle functions in many different types of cells. It has been demonstrated in endothelial cells [PMID 2236071], macrophages [PMID 1731766], and the peripheral nervous system. The different enzymes of this cycle are coregulated. Coregulation of iNOS and argininosuccinate synthase has been shown in activated murine macrophage-like cells [PMID 7507106], in vascular smooth muscle cells [PMID 7511585], in in vivo-activated rat and mouse macrophages [PMID 8576237, 10409134], and in rodent and human pancreatic β-cells [PMID 7628352]. In addition, a coinduction of iNOS, argininosuccinate synthase and argininosuccinate lyase has been demonstrated in PC12 cells [PMID 11072090].
